4-(3-Butoxy-4-methoxybenzyl)-2-imidazolidinone
Mus musculus, Comparative Toxicogenomics Database, MeSH D012368

4-(3-Butoxy-4-methoxybenzyl)-2-imidazolidinone results in decreased expression of protein:
- Il4, Il5, Tnf (PMID 15169552)

Interactions in context:
- Cilostazol inhibits the reaction [4-(3-Butoxy-4-methoxybenzyl)-2-imidazolidinone results in decreased expression of IL4 protein] (PMID 15169552)
- Sildenafil Citrate inhibits the reaction [4-(3-Butoxy-4-methoxybenzyl)-2-imidazolidinone results in decreased expression of IL4 protein] (PMID 15169552)
- Cilostazol inhibits the reaction [4-(3-Butoxy-4-methoxybenzyl)-2-imidazolidinone results in decreased expression of IL5 protein] (PMID 15169552)
- Sildenafil Citrate inhibits the reaction [4-(3-Butoxy-4-methoxybenzyl)-2-imidazolidinone results in decreased expression of IL5 protein] (PMID 15169552)
- 4-(3-Butoxy-4-methoxybenzyl)-2-imidazolidinone promotes the reaction [Bucladesine results in decreased activity of ODC1 protein] (PMID 6284819)
- 4-(3-Butoxy-4-methoxybenzyl)-2-imidazolidinone promotes the reaction [Cholera Toxin results in decreased activity of ODC1 protein] (PMID 6284819)
- 4-(3-Butoxy-4-methoxybenzyl)-2-imidazolidinone promotes the reaction [Prostaglandins E results in decreased activity of ODC1 protein] (PMID 6284819)
- 4-(3-Butoxy-4-methoxybenzyl)-2-imidazolidinone inhibits the reaction [tert-Butylhydroperoxide results in increased secretion of TNF protein] (PMID 17129690)
- Cilostazol inhibits the reaction [4-(3-Butoxy-4-methoxybenzyl)-2-imidazolidinone results in decreased expression of TNF protein] (PMID 15169552)
- Sildenafil Citrate inhibits the reaction [4-(3-Butoxy-4-methoxybenzyl)-2-imidazolidinone results in decreased expression of TNF protein] (PMID 15169552)

Effects on cell and tissue processes:
- 4-(3-Butoxy-4-methoxybenzyl)-2-imidazolidinone promotes the reaction [Isoproterenol results in increased glycogen catabolic process], in Diaphragm (PMID 978457)
